MNXR196050: R07886

Reaction: malonyl-CoA (MNXM1106093) + Delphinidin 3-O-(6-O-malonyl-beta-D-glucoside) (MNXM1371396) = Delphinidin 3-O-3'',6''-O-dimalonylglucoside (MNXM1364655) + CoA (MNXM727276)
Mass and charge balanced.
Compounds:
- malonyl-CoA (MNXM1106093; chebi:57384), C24H33N7O19P3S, charge -5, SMILES CC(C)(COP(=O)([O-])OP(=O)([O-])OC[C@H]1O[C@@H](N2C=NC3=C2N=CN=C3N)[C@H](O)[C@@H]1OP(=O)([O-])[O-])[C@@H](O)C(=O)NCCC(=O)NCCSC(=O)CC(=O)[O-]
- Delphinidin 3-O-(6-O-malonyl-beta-D-glucoside) (MNXM1371396; seedM:cpd15017), C24H21O15, charge -1, SMILES O=C([O-])CC(=O)OC[C@H]1O[C@@H](OC2=C(C3=CC(O)=C(O)C(O)=C3)OC3=CC(O)=CC(=O)C3=C2)[C@H](O)[C@@H](O)[C@@H]1O
- Delphinidin 3-O-3'',6''-O-dimalonylglucoside (MNXM1364655; seedM:cpd15006), C27H22O18, charge -2, SMILES O=C([O-])CC(=O)OC[C@H]1O[C@@H](OC2=C(C3=CC(O)=C(O)C(O)=C3)OC3=CC(O)=CC(=O)C3=C2)[C@H](O)[C@@H](OC(=O)CC(=O)[O-])[C@@H]1O
- CoA (MNXM727276; chebi:57287), C21H32N7O16P3S, charge -4, SMILES CC(C)(COP(=O)([O-])OP(=O)([O-])OC[C@H]1O[C@@H](N2C=NC3=C2N=CN=C3N)[C@H](O)[C@@H]1OP(=O)([O-])[O-])[C@@H](O)C(=O)NCCC(=O)NCCS
EC numbers: 2.3.1.-

The same reaction in each source database:
- ModelSEED rxn07676 (R07886): Malonyl-CoA + Delphinidin 3-O-(6-O-malonyl-beta-D-glucoside) = CoA + Delphinidin 3-O-3'',6''-O-dimalonylglucoside
